# Gnaq (guanine nucleotide binding protein, alpha q polypeptide)

Organism: Mus musculus
Source: PhosphoSitePlus regulatory sites

Modified sites with a known effect (1):
- Y356 phosphorylation: LQLNLKEyNLV____ | function: activity, induced | protein binding: mAChR m1 (effect not reported) | PMID 9188537

Protein type: G protein; G protein, heterotrimeric; G protein, heterotrimeric alpha G(q)
UniProt: P21279
